Subunit: SREBF2
Organism: Homo sapiens

Complexes listed under this subunit:
- SREBP-SCAP-Insig complex: SREBF2, INSIG2 [Compleat; PMID 12242332]
- SCAP-SREBF2 complex: SCAP x4, SREBF2 x4 [CORUM, ComplexPortal; PMID 32432943, 28841344, 26311497, 14755292]